Reaction: H2O + 2-Acetamidofluorene <-> Acetate + 2-Aminofluorene (SABIO-RK)

Homo sapiens: triacylglycerol lipase (EC 3.1.1.3), AADAC (P22760). Source: Human liver arylacetamide deacetylase. Molecular cloning of a novel esterase involved in the metabolic activation of arylamine carcinogens with high sequence similarity to hormone-sensitive lipase (PMID 8063807).
  - H2O + 2-Acetamidofluorene => Acetate + 2-Aminofluorene; tissue liver; rate law Michaelis-Menten; pH 7.4, 37 °C; Km(2-Acetamidofluorene) 0.000274 M, concentration(2-Acetamidofluorene) 0 to 0.0008 M, Vmax 1.15e-07 mol s^-1 g^-1
  - 2-Acetamidofluorene + H2O => 2-Aminofluorene + Acetate; tissue liver; rate law Michaelis-Menten; pH 7.4, 37 °C; Vmax 6.167e-08 mol s^-1 g^-1, concentration(2-Acetamidofluorene) 0 to 0.0008 M, Km(2-Acetamidofluorene) 0.00042 M
  - 2-Acetamidofluorene + H2O => 2-Aminofluorene + Acetate; tissue liver; rate law Michaelis-Menten; pH 7.4, 37 °C; concentration(2-Acetamidofluorene) 0 to 0.0008 M, Vmax 4.05e-07 mol s^-1 g^-1, Km(2-Acetamidofluorene) 0.00068 M
  - H2O + 2-Acetamidofluorene => Acetate + 2-Aminofluorene; tissue colon; rate law Michaelis-Menten; pH 7.4, 37 °C; concentration(2-Acetamidofluorene) 0 to 0.0008 M, Vmax 9.8e-09 mol s^-1 g^-1, Km(2-Acetamidofluorene) 0.000286 M
  - 2-Acetamidofluorene + H2O => 2-Aminofluorene + Acetate; tissue liver; inhibited by Bis-4-nitrophenyl phosphate; rate law Noncompetitive inhibition; pH 7.4, 37 °C; concentration(Bis-4-nitrophenyl phosphate) 0 to 5e-05 M, Ki(Bis-4-nitrophenyl phosphate) 1e-06 M